MNXR177123: RXN-8215.c

Reaction: Phoenicoxanthin (MNXM3530) + Acceptor (MNXM8975) + H2O (WATER) = a reduced two electron carrier (MNXM36) + 3-Hydroxyechinenone (MNXM734801) + O2 (MNXM735438)
Not balanced or not checked.
Compounds:
- Phoenicoxanthin (MNXM3530; chebi:80216), C40H52O3, charge 0, SMILES CC1=C(/C=C/C(C)=C/C=C/C(C)=C/C=C/C=C(C)/C=C/C=C(C)/C=C/C2=C(C)C(=O)[C@@H](O)CC2(C)C)C(C)(C)CCC1=O
- Acceptor (MNXM8975; keggC:C00028)
- H2O (WATER; mnx:WATER), H2O, charge 0, SMILES [H]O[H]
- a reduced two electron carrier (MNXM36; metacycM:Donor-H2), H4*, charge 0, SMILES [H][*]([H])([H])[H]
- 3-Hydroxyechinenone (MNXM734801; chebi:80215), C40H54O2, charge 0, SMILES CC1=C(/C=C/C(C)=C/C=C/C(C)=C/C=C/C=C(C)/C=C/C=C(C)/C=C/C2=C(C)C(=O)[C@@H](O)CC2(C)C)C(C)(C)CCC1
- O2 (MNXM735438; chebi:15379), O2, charge 0, SMILES O=O
EC numbers: 1.14.99.-

The same reaction in each source database:
- ModelSEED rxn24698 (RXN-8215.c): O2 + 3-hydroxy-4-keto-beta,beta-carotene + Donor-H2 = H2O + 2 H+ + Adonirubin + Acceptor
